Truncated-Limit-Dextrins (cpd28281) in ModelSEED biochemistry

formula C72H120O61R2, charge 0; SMILES *OC1O[C@H](CO)[C@@H](O[C@H]2O[C@H](CO[C@H]3O[C@H](CO)[C@@H](O)[C@H](O)[C@H]3O)[C@@H](O[C@H]3O[C@H](CO)[C@@H](O[C@H]4O[C@H](CO)[C@@H](O[C@H]5O[C@H](CO)[C@@H](O[C@H]6O[C@H](CO)[C@@H](O[C@H]7O[C@H](CO)[C@@H](O[C@H]8O[C@H](CO)[C@@H](O[C@H]9O[C@H](CO[C@H]%10O[C@H](CO)[C@@H](O)[C@H](O)[C@H]%10O)[C@@H](O[C@H]%10O[C@H](CO)[C@@H](O*)[C@H](O)[C@H]%10O)[C@H](O)[C@H]9O)[C@H](O)[C@H]8O)[C@H](O)[C@H]7O)[C@H](O)[C@H]6O)[C@H](O)[C@H]5O)[C@H](O)[C@H]4O)[C@H](O)[C@H]3O)[C@H](O)[C@H]2O)[C@H](O)[C@H]1O

Synonyms: a alpha-limit dextrin with short branches

MetaCyc Truncated-Limit-Dextrins

Formed in:
- CPD0-971 <=> Truncated-Limit-Dextrins (rxn25313, EC 2.4.1.25)
Consumed in:
- H2O + Truncated-Limit-Dextrins <=> beta-D-Glucose + CPD0-1027 (rxn17956, EC 3.2.1.33)
- H2O + Truncated-Limit-Dextrins <=> D-Glucose + CPD0-1027 (rxn41637, EC 3.2.1.33)